Unraveling the evolutionary determinants of sleep
Unraveling the evolutionary determinants of sleep. William J. Joiner. Curr Biol. ;26(20):R1073-R1087. PMC5120870, F3

The cell bodies of each neurotransmitter system are located in brain regions whose names are colored and abbreviated as follows: BF (basal forebrain), LH (lateral hypothalamus), TMN (tuberomamillary nucleus), DR (dorsal raphe nucleus), VTA (ventral tegmental area), LC (locus coeruleus), LDT/PPT (laterodorsal tegmental and pedunculopontine nuclei). Not shown: GABAergic inhibition of most of these brain regions by the ventrolateral preoptic nucleus to promote sleep. During waking, the cortex is excited by ventral and dorsal pathways through the basal forebrain and thalamus, respectively. During REM sleep, aminergic signaling is reduced, thus blocking sensory throughput at the level of the thalamus, but the persistence of cholinergic signaling through the ventral pathway continues to excite the cortex. During NREM sleep, aminergic and cholinergic signaling are both reduced, leading to lowered cortical activation, the appearance of SWA, and its entrainment by thalamocortical loops. Yellow and pink areas represent the forebrain and brainstem, respectively.
